Phosphopentomutase (gene DEOB1, UniProt Q8CMH6, HMDBP12271); also called Phosphodeoxyribomutase

Organism: Streptococcus agalactiae 2603V/R
EC: 5.4.2.7
Specific function: Phosphotransfer between the C1 and C5 carbon atoms of pentose.
Domains: Metalloenzyme (PF01676)

Pathways
5-phospho-alpha-D-ribose 1-diphosphate biosynthesis; pentose phosphate pathway; Purine metabolism (map00230)

Associated metabolites
2-Deoxy-D-ribose

Gene Ontology
Biological process: deoxyribonucleotide catabolic process; 5-phosphoribose 1-diphosphate biosynthetic process; cellular metabolic compound salvage
Cellular component: cytoplasm
Molecular function: magnesium ion binding; manganese ion binding; phosphopentomutase activity

References
PMID 12200547